SPC105 (SGD:S000003061)
GO-CAM causal activity model. Organism: Saccharomyces cerevisiae S288C.

Annotated activities:
- SPC105 has microtubule binding [direct assay: PMID 19893618]
- SPC105 acts in protein localization to kinetochore (input MAD1) [mutant phenotype: PMID 24402315]
- SPC105 acts in protein localization to kinetochore [mutant phenotype: PMID 19893618]
- SPC105 acts in sister chromatid biorientation [mutant phenotype: PMID 19893618]
- SPC105 acts in mitotic spindle assembly checkpoint signaling [mutant phenotype: PMID 19893618]
Other statements:
- SPC105 (located in kinetochore) [direct assay: PMID 19893618]
- SPC105 (located in mitochondrion) [high throughput direct assay: PMID 14576278]
- SPC105 (part of Knl1/Spc105 complex) [direct assay: PMID 14565975]